Caption: Proposed pathways for salicylic acid biosynthesis and signaling in ozone-exposed plants. There are two pathways for salicylic acid (SA) biosynthesis in plants. Arabidopsis mutant sid2, that have a defect in ICS, does not accumulate salicylic acid (SA) in response to ozone, implying that SA is synthesized from isochorismate pathway (down from Chorismate) in Arabidopsis. However, another evidences support synthesis of SA from phenylalanine (PAL) pathway (right from Chorismate) in plants except for Arabidopsis. Final product (SA) of this pathway inhibits ICS expression and/or ICS activity. NPR; nonexpressor of PR-1.
Paper: The role of phytohormone signaling in ozone-induced cell death in plants. Masanori Tamaoki. Plant Signal Behav. 2008 Mar;3(3):166-174. PMC2634110, F1
Pathway figure: Proposed pathways for salicylic acid biosynthesis and signaling in ozone-exposed plants
